Text mining of the figure suggests these Homo sapiens genes: JAG2, JAG1, DLL4, DLL1, DLL3, NOTCH4, NOTCH1, NOTCH3, NOTCH2, LFNG, RFNG, MFNG, MAML1, RBPJ

Caption: Ligands of the Jagged (JAG1, JAG2) and Delta-like (DLL1, DLL3, DLL4) families (upper cell) interact with Notch family receptors (NOTCH1 through NOTCH4) on an adjacent cell. The Notch receptor exists at the cell surface as a proteolytically-cleaved heterodimer consisting of a large ectodomain and a membrane-tethered intracellular domain. The Fringe proteins (Lfng, Mfng and Rfng) glycosylate Notch family receptors, potentiating signaling from DLL family ligands and suppressing signaling from JAG family ligands. The receptor/ligand interaction induces additional proteolytic cleavages in the membrane-tethered intracellular domain. The final cleavage, catalyzed by the γ–secretase complex, frees the Notch intracellular domain (NICD) from the cell membrane. NICD translocates to the nucleus, where it forms a complex with the RBPJ protein, displacing a histone deacetylase (HDAc)/corepressor (CoR) complex from the RBPJ protein. Components of an activation complex, such as MAML1 and histone acetyltransferases (HAc) are recruited to the NICD/RBPJ complex, leading to the transcriptional activation of Notch target genes.
Paper: Notch signaling in the vasculature. Thomas Gridley. Curr Top Dev Biol. ;92:277-309. PMC3659771, F1
Pathway figure: Notch signaling in the vasculature
